penicillin amidase
Rhea reaction RHEA:18693

Enzyme classification: EC 3.5.1.11, penicillin amidase
Equation: a penicillin + H2O = 6-aminopenicillanate + a carboxylate
Participants:
- a penicillin [penicillinate anion]: CHEBI:51356; formula C9H10N2O4SR, charge -1; SMILES *C(=O)N[C@@H]1C(=O)N2[C@@H]1SC(C)(C)[C@@H]2C(=O)[O-]
- H2O [water]: CHEBI:15377; formula H2O, charge 0; SMILES O
- 6-aminopenicillanate [6-aminopenicillanic acid zwitterion]: CHEBI:57869; formula C8H12N2O3S, charge 0; SMILES CC1(C)S[C@@H]2[C@H]([NH3+])C(=O)N2[C@H]1C(=O)[O-]
- a carboxylate [carboxylic acid anion]: CHEBI:29067; formula CO2R, charge -1; SMILES [1*]C(=O)[O-]
Reaction SMILES (left to right): *C(=O)N[C@@H]1C(=O)N2[C@@H](C(=O)[O-])C(C)(C)S[C@]12[H].[H]O[H]>>[H][C@]12SC(C)(C)[C@H](C(=O)[O-])N1C(=O)[C@H]2[NH3+].[1*]C(=O)[O-]
Status: approved, chemically balanced.
Gene Ontology function: GO:0008953 penicillin amidase activity
Cross-references: MetaCyc PENICILLIN-AMIDASE-RXN; KEGG R02170

Enzymes curated in Swiss-Prot (8 proteins, 8 organisms):
- Bacillus subtilis (strain 168): yxeI, Penicillin V acylase (P54948; experimental; PMID:16511127, PMID:21978958)
- Lysinibacillus sphaericus (Bacillus sphaericus): Penicillin V acylase (P12256; physiological direction left-to-right; experimental; PMID:30243389, PMID:9009066)
- Pectobacterium atrosepticum (strain SCRI 1043 / ATCC BAA-672) (Erwinia carotovora subsp. atroseptica): pva, Penicillin V acylase (Q6D291; experimental; PMID:23850621, PMID:25931393, PMID:26707624)
- Escherichia coli: pac, Penicillin G acylase (P06875)
- Kluyvera cryocrescens (Kluyvera citrophila): pac, Penicillin G acylase (P07941)
- Priestia megaterium (Bacillus megaterium): pac, Penicillin G acylase (Q60136)
- Pseudomonas sp. (strain SE83): acyII, Penicillin acylase 2 proenzyme (P15558)
- Rhizobium viscosum (Arthrobacter viscosus): pac, Penicillin G acylase (P31956)

Literature: PMID:11601852, PMID:10331865, PMID:15254299, PMID:7816145
